MNXR155435: Metabolism (Formation/Degradation) of CysGluHis

Reaction: L-histidine (MNXM1107769) + L-cysteine (MNXM738068) + L-glutamate (MNXM741173) = Cystyl-Glutamyl-Histidine (MNXM744679) + 2 H2O (WATER)
Mass and charge balanced.
Compounds:
- L-histidine (MNXM1107769; chebi:57595), C6H9N3O2, charge 0, SMILES [NH3+][C@@H](CC1=CNC=N1)C(=O)[O-]
- L-cysteine (MNXM738068; chebi:35235), C3H7NO2S, charge 0, SMILES [NH3+][C@@H](CS)C(=O)[O-]
- L-glutamate (MNXM741173; chebi:29985), C5H8NO4, charge -1, SMILES [NH3+][C@@H](CCC(=O)[O-])C(=O)[O-]
- Cystyl-Glutamyl-Histidine (MNXM744679; biggM:cysgluhis), C14H20N5O6S, charge -1, SMILES N[C@H](CS)C(=O)N[C@@H](CCC(=O)[O-])C(=O)N[C@H](CC1=CNC=N1)C(=O)O
- H2O (WATER; mnx:WATER), H2O, charge 0, SMILES [H]O[H]

The same reaction in each source database:
- BiGG CYSGLUHISr (Metabolism (Formation/Degradation) of CysGluHis): L-Cysteine + L-Glutamate + L-Histidine = 2 H2O H2O + Cystyl-Glutamyl-Histidine
- VMH CYSGLUHISr: 2 Water + Cystyl-Glutamyl-Histidine => L-glutamate + L-cysteine + L-histidine
